A drug

[Properties]
* Type: Monoclonal antibody

[Efficacy]
* Antineoplastic, Anti-CD30 antibody

[Targets]
* TNFRSF8 (CD30)

[Pathways of the targets]
* Cytokine-cytokine receptor interaction (hsa04060)

The drug described above: Iratumumab (USAN)
KEGG drug D04612

[Classification]
* Target-based classification of drugs > Signaling molecules and receptors > Cytokine receptors > Tumor necrosis factor receptors > TNFRSF8 (CD30)

[Comment]
* Treatment of relapsed or refractory CD30 positive lymphoma including Hodgkin's disease

[Cross-references]
* CAS: 640735-09-7
* PubChem: 47206456
